Relations of Homo sapiens MIR520H in Comparative Toxicogenomics Database, through Pathway Commons

MIR520H is affected by 17beta-estradiol [PMID 22113133]; Arsenic Trioxide [PMID 25047463].